Organism: Vibrio cholerae serotype O1 (strain M66-2)

Sub-pathway: S-adenosyl-L-methionine from L-methionine
Step 1 of 1: S-adenosylmethionine synthase, gene metK (VCM66_0457), UniProt C3LRY9, EC 2.5.1.6
  L-methionine + ATP + H2O = S-adenosyl-L-methionine + phosphate + diphosphate [RHEA:21080]
  Cofactors: Mg(2+), K(+)
  Location: Cytoplasm
  Evidence for the pathway: by sequence model

Pathway: S-adenosyl-L-methionine biosynthesis (amino-acid biosynthesis) in Vibrio cholerae serotype O1 (strain M66-2).
